A human gene variant entry

## Variations
- mutations; OmimVar: 612772

## Networks
- TRH-TSH-TH signaling (nt06322)

## Diseases
- Thyroid dyshormonogenesis (H00251)

Name of this variant: DUOXA2 mutation
KEGG variant 405753v1, Homo sapiens
Type: Loss of function
Gene: DUOXA2  dual oxidase maturation factor 2

## References
- Zamproni I et al. Biallelic inactivation of the dual oxidase maturation factor 2 (DUOXA2) gene as a novel cause of congenital hypothyroidism. J Clin Endocrinol Metab 93:605-10 (2008) doi:10.1210/jc.2007-2020
- Zheng X et al. Compound Heterozygous Mutations in the DUOX2/DUOXA2 Genes Cause Congenital Hypothyroidism. Yonsei Med J 58:888-890 (2017) doi:10.3349/ymj.2017.58.4.888
- Grasberger H and Refetoff S. Genetic causes of congenital hypothyroidism due to dyshormonogenesis. Curr Opin Pediatr 23:421-8 (2011) doi:10.1097/MOP.0b013e32834726a4
